MNXR155745: Diacylglycerol acyl transferase

Reaction: Diacylglycerol(plasmodium,C18:0,C18:1) (MNXM1092770) + hexadecanoyl-CoA (MNXM1106160) = Triacylglycerol(18:0/18:1(9Z)/16:0) or 1-palmitoyl-2-stearoyl-3-oleoyl-glycerol (MNXM1094240) + CoA (MNXM727276)
Not balanced or not checked.
Compounds:
- Diacylglycerol(plasmodium,C18:0,C18:1) (MNXM1092770; biggM:dag_pf_18_0_18_1)
- hexadecanoyl-CoA (MNXM1106160; chebi:57379), C37H62N7O17P3S, charge -4, SMILES CCCCCCCCCCCCCCCC(=O)SCCNC(=O)CCNC(=O)[C@H](O)C(C)(C)COP(=O)([O-])OP(=O)([O-])OC[C@H]1O[C@@H](N2C=NC3=C2N=CN=C3N)[C@H](O)[C@@H]1OP(=O)([O-])[O-]
- Triacylglycerol(18:0/18:1(9Z)/16:0) or 1-palmitoyl-2-stearoyl-3-oleoyl-glycerol (MNXM1094240; biggM:tag_pf_18_0_18_1_16_0)
- CoA (MNXM727276; chebi:57287), C21H32N7O16P3S, charge -4, SMILES CC(C)(COP(=O)([O-])OP(=O)([O-])OC[C@H]1O[C@@H](N2C=NC3=C2N=CN=C3N)[C@H](O)[C@@H]1OP(=O)([O-])[O-])[C@@H](O)C(=O)NCCC(=O)NCCS

The same reaction in each source database:
- BiGG DGATpf_18_0_18_1_pmtcoa (Diacylglycerol acyl transferase): Coenzyme A + Triacylglycerol(18:0/18:1(9Z)/16:0) or 1-palmitoyl-2-stearoyl-3-oleoyl-glycerol = Palmitoyl-CoA (n-C16:0CoA) + Diacylglycerol(plasmodium,C18:0,C18:1)
